Oxazolam (JP18/INN)
KEGG drug D01278
Also called: Serenal (TN)

## Properties
  Formula: C18H17ClN2O2
  Exact mass: 328.0979
  Mol weight: 328.79

## Efficacy
  Antianxiety, Minor tranquilizer, Sedative-hypnotic

## Pathways of the targets
  Neuroactive ligand-receptor interaction (hsa04080)
  GABAergic synapse (hsa04727)

## Class
  Neuropsychiatric agent
  DG01567  GABA-A receptor agonist
  DG01914  Anxiolytics, benzodiazepine derivatives

## Classification
  Therapeutic category of drugs in Japan > 1  Agents affecting nervous system and sensory organs > 11  Agents affecting central nervous system > 112  Hypnotics and sedatives, anxiolytics > 1124  Benzodiazepins
  Drug groups > Neuropsychiatric agent > DG01567  GABA-A receptor agonist
  Drug groups > Neuropsychiatric agent > DG01914  Anxiolytics, benzodiazepine derivatives
  Target-based classification of drugs > Ion channels > Ligand-gated ion channels > GABA (ionotropic) > GABR
  Drugs listed in the Japanese Pharmacopoeia > Chemicals
  Narcotics and psychotropics in Japan [br08308.html] > Psychotropics by Control Act Article 2 Table 31 (10 substances)

## Comment
  Benzodiazepine derivative
  Therapeutic category: 1124
  Product: D01278<JP>

## Cross-references
  CAS: 24143-17-7
  PubChem: 7848341
  LigandBox: D01278
  NIKKAJI: J3.472J
